L-arginine degradation via AST pathway in Escherichia coli O17:K52:H18 (strain UMN026 / ExPEC)

Class: Amino-acid degradation

Sub-pathway: L-glutamate and succinate from L-arginine
Step 1 of 5: Arginine N-succinyltransferase, gene astA (ECUMN_2036), UniProt B7N583, EC 2.3.1.109
  succinyl-CoA + L-arginine = N(2)-succinyl-L-arginine + CoA + H(+) [RHEA:15185]
  Evidence for the pathway: by sequence model
Step 2 of 5: N-succinylarginine dihydrolase, gene astB (ECUMN_2034), UniProt B7N581, EC 3.5.3.23
  N(2)-succinyl-L-arginine + 2 H2O + 2 H(+) = N(2)-succinyl-L-ornithine + 2 NH4(+) + CO2 [RHEA:19533]
  Function: Catalyzes the hydrolysis of N(2)-succinylarginine into N(2)-succinylornithine, ammonia and CO(2).
  Evidence for the pathway: by sequence model
Step 3 of 5: Succinylornithine transaminase, gene astC (ECUMN_2037), UniProt B7N584, EC 2.6.1.81
  N(2)-succinyl-L-ornithine + 2-oxoglutarate = N-succinyl-L-glutamate 5-semialdehyde + L-glutamate [RHEA:16953]
  Cofactors: pyridoxal 5'-phosphate
  Function: Catalyzes the transamination of N(2)-succinylornithine and alpha-ketoglutarate into N(2)-succinylglutamate semialdehyde and glutamate. Can also act as an acetylornithine aminotransferase.
  Evidence for the pathway: by sequence model
Step 4 of 5: N-succinylglutamate 5-semialdehyde dehydrogenase, gene astD (ECUMN_2035), UniProt B7N582, EC 1.2.1.71
  N-succinyl-L-glutamate 5-semialdehyde + NAD(+) + H2O = N-succinyl-L-glutamate + NADH + 2 H(+) [RHEA:10812]
  Evidence for the pathway: by sequence model
Step 5 of 5: Succinylglutamate desuccinylase, gene astE (ECUMN_2033), UniProt B7N580, EC 3.5.1.96
  N-succinyl-L-glutamate + H2O = L-glutamate + succinate [RHEA:15169]
  Cofactors: Zn(2+)
  Function: Transforms N(2)-succinylglutamate into succinate and glutamate.
  Evidence for the pathway: by sequence model
